Organism: Cryptococcus deneoformans (strain JEC21 / ATCC MYA-565) (Cryptococcus neoformans var. neoformans serotype D)

Sub-pathway: L-threonine from L-aspartate
Step 2 of 5: Aspartate-semialdehyde dehydrogenase, gene CNA02450, UniProt Q5KPK7, EC 1.2.1.11
  4-phospho-L-aspartate + NADPH + H(+) => L-aspartate 4-semialdehyde + phosphate + NADP(+) [RHEA:24284] PMID:26527262, PMID:29608391
  Regulation: Inhibited by the competitive inhibitor 1,4-benzoquinone and derivates such as 2-chloro-3-methoxy-1,4-naphthoquinone, 2,3-dichloro-1,4-naphthoquinone, 2-chloro-1,4-naphthoquinone, 2-bromo-1,4-naphthoquinone and 2,3-dichloro-5,8-dihydroxy-1,4-naphthoquinone.
  Location: Cytoplasm, cytosol. Nucleus
  Evidence for the pathway: experimental (PMID:26527262)

Pathway: L-threonine biosynthesis (amino-acid biosynthesis) in Cryptococcus deneoformans (strain JEC21 / ATCC MYA-565) (Cryptococcus neoformans var. neoformans serotype D).
